Relations of Homo sapiens CAVIN1 in PhosphoSitePlus, through Pathway Commons

CAVIN1 has its phosphorylation controlled by AURKB [PMID 18212344, 18220336, 18669648, 19276368, 19651622, 19691289 and 17 more].